4-hydroxybenzyl isothiocyanate
Rattus norvegicus, Comparative Toxicogenomics Database, MeSH C031364

4-hydroxybenzyl isothiocyanate results in increased expression of mRNA:
- Cyp1a1, Cyp1a2, Hmox1, Nqo1 (PMID 22664424)

4-hydroxybenzyl isothiocyanate results in increased activity of protein:
- Cat, Hmox1, Nqo1 (PMID 22664424)

4-hydroxybenzyl isothiocyanate results in increased expression of protein:
- Hmox1, Nfe2l2 (PMID 22664424)

4-hydroxybenzyl isothiocyanate results in decreased activity of protein:
- Cyp3a2 (PMID 22664424)

4-hydroxybenzyl isothiocyanate results in decreased expression of mRNA:
- Cyp3a2 (PMID 22664424)

Interactions in context:
- 4-hydroxybenzyl isothiocyanate results in increased activity of [CYP1A1 protein co-treated with CYP1A2 protein] (PMID 22664424)
